Organism: Saccharomyces cerevisiae
Category: Metabolite Pathway / Metabolic

Summary
The biosynthesis of tetrahydrofolate begins with guanosine triphosphate interacting with water through GTP-cyclohydrlase resulting in the release of a formic acid, a hydrogen ion and a dihydroneopterin triphosphate. The latter compound then reacts with water in a spontaneous reaction resulting in the release of pyrophosphate, hydrogen ion and dihydroneopterinphosphate. Dihydroneopterin phosphate then reacts spontaneously with water resulting in the release of phosphate and 7,8-dihydroneopterin. This compound reacts wuth a folic acid synthesis enzyme resulting in the release of glycoaldehyde and 6-hydroxymethyl-7,8-dihydropterin. The latter compound is then diphosphorylated through an ATP driven folic acid synthesis resulting in the release of AMP, a hydrogen ion and 6-hydroxymethyl-7,8-dihydropterin diphosphate. This compound reacts with p-Aminobenzoic acid that is release from chorismate, the reaction happens through a folic acid synthesis resulting in the pyrophosphate and 7,8-dihydropteric acid. The latter compound reacts with glutamic acid through an ATP driven folic acid synthesis 3 resulting in the release of hydrogen ion, a phosphate, ADP and a 7,8-dihydrofolate monoglutamate. The latter compound reacts with a hydrogen ion through a NADPH through a dihydrofolate reductase resulting in the release of NADP and tetrahydrofolate. This compound can also be a result of 5,10 methenyltetrahydrofolic acid reacting with water through a mitochondrials c1-tetrahydrofolate synthase which releases a 10-formyltetrahydrofolate. This compound in turn reacts with a 5-phosphoribosyl-N-formylglycinamide through a glycinamide ribotide transformylase resulting in the release of a tetrahydrofolate and a 5'phosphoribosyl-N-fromylglycinamide.

Proteins
glycinamide ribotide transformylase (ADE8, P04161); dihydrofolate reductase (DFR1, P07807); FOLic acid synthesis 3 (FOL3, Q12676); Aminodeoxychorismate synthase (ABZ1, P37254); GTP-cyclohydrolase I (FOL2, P51601); aminodeoxychorismate lyase (ABZ2, Q03266); FOLic acid synthesis (FOL1, P53848); mitochondrial C1-tetrahydrofolate synthase (MIS1, P09440)

Metabolites
10-Formyltetrahydrofolate; 4-amino-4-deoxychorismate; 5'-Phosphoribosyl-N-formylglycinamide; 5,10-Methenyltetrahydrofolic acid; 6-hydroxymethyl-7,8-dihydropterin; 6-hydroxymethyl-7,8-dihydropterin diphosphate; 7,8-Dihydroneopterin; 7,8-Dihydropteroic acid; 7,8-dihydrofolate monoglutamate; Adenosine diphosphate; Adenosine monophosphate; Adenosine triphosphate; Chorismate; Dihydroneopterin phosphate; Dihydroneopterin triphosphate; Formic acid; Glycolaldehyde; Guanosine triphosphate; Hydrogen Ion; L-Glutamic acid; L-Glutamine; NADP; NADPH; Phosphate; Pyrophosphate; Pyruvic acid; Tetrahydrofolate; Water; p-Aminobenzoic acid

Reactions and transport
1. L-Glutamine + Chorismate => L-Glutamic acid + 4-amino-4-deoxychorismate; catalysed by Aminodeoxychorismate synthase (ABZ1); EC 2.6.1.85
2. 4-amino-4-deoxychorismate => p-Aminobenzoic acid + Hydrogen Ion + Pyruvic acid; catalysed by aminodeoxychorismate lyase (ABZ2); EC 4.1.3.38
3. Water + Guanosine triphosphate => Hydrogen Ion + Formic acid + Dihydroneopterin triphosphate; catalysed by GTP-cyclohydrolase I (FOL2); EC 3.5.4.16
4. Water + Dihydroneopterin triphosphate => Hydrogen Ion + Pyrophosphate + Dihydroneopterin phosphate
5. Water + Dihydroneopterin phosphate => 7,8-Dihydroneopterin + Phosphate
6. 7,8-Dihydroneopterin => 6-hydroxymethyl-7,8-dihydropterin + Glycolaldehyde; catalysed by FOLic acid synthesis (FOL1); EC 4.1.2.25,2.7.6.3, 2.5.1.15
7. 6-hydroxymethyl-7,8-dihydropterin + Adenosine triphosphate => 6-hydroxymethyl-7,8-dihydropterin diphosphate + Hydrogen Ion + Adenosine monophosphate; catalysed by FOLic acid synthesis (FOL1)
8. p-Aminobenzoic acid + 6-hydroxymethyl-7,8-dihydropterin diphosphate => Pyrophosphate + 7,8-Dihydropteroic acid; catalysed by FOLic acid synthesis (FOL1)
9. L-Glutamic acid + 7,8-Dihydropteroic acid + Adenosine triphosphate => Adenosine diphosphate + Hydrogen Ion + Phosphate + 7,8-dihydrofolate monoglutamate; catalysed by FOLic acid synthesis 3 (FOL3); EC 6.3.2.12
10. Hydrogen Ion + NADPH + 7,8-dihydrofolate monoglutamate => Tetrahydrofolate + NADP; catalysed by dihydrofolate reductase (DFR1); EC 1.5.1.3
11. 5,10-Methenyltetrahydrofolic acid + Water => Hydrogen Ion + 10-Formyltetrahydrofolate; catalysed by mitochondrial C1-tetrahydrofolate synthase (MIS1)
12. 10-Formyltetrahydrofolate + 5'-Phosphoribosyl-N-formylglycinamide => Tetrahydrofolate + 5'-Phosphoribosyl-N-formylglycinamide; catalysed by glycinamide ribotide transformylase (ADE8); EC 2.1.2.2

References
PMID 1916088, PMID 12039964, PMID 8573145, PMID 9605509, PMID 9169869, PMID 9234673, PMID 9169873, PMID 24374639, PMID 9169872, PMID 14562095, PMID 8346682, PMID 8725220, PMID 10799479, PMID 2827121, PMID 2838385

Pathway: Tetrahydrofolate Biosynthesis (SMP0002334, PW002417)